Plant Preparations
Mus musculus, Comparative Toxicogenomics Database, MeSH D028321

Plant Preparations affects the expression of mRNA:
- Abcb1b, Aldh1a1, Bnip2, Casp3, Casp4, Casp7, Cdkn1a, Cox4i1, Ctsb, Cxcl10, Eef1a1, Gapdh, Gpt, Hpgd, Il18, Isg15, Lif, Mybbp1a, Nrep, Odc1, Pkm, Pmp22, Psme1, Rad51, Rrm1, S100g, Sat1, Scd2, Selenop, Shb, Slc26a3, Stat1, Sult1a1, Tmsb10, Top2a, Tph1 (PMID 16046712)
- Ctss, Fcer1g, Gsr, Igfbp3, Ldlr, Selenbp1, Tgm2 (PMID 16251609)

Plant Preparations results in increased expression of protein:
- Bax, Casp3, Il1b, Il6, Rela, Tnf (PMID 29643811)
- Cd40, Cd80, Cd86 (PMID 25019244)

Plant Preparations results in increased expression of mRNA:
- Cyp1a1, Cyp2e1, Cyp3a11 (PMID 22499231)
- Bax, Casp3 (PMID 29643811)

Plant Preparations results in decreased expression of mRNA:
- Il1b, Nos2 (PMID 16373530)
- Cyp1a2 (PMID 22499231)
- Hmox1 (PMID 29643811)
- Il10 (PMID 19382104)

Plant Preparations results in decreased activity of protein:
- Ptgs1, Ptgs2 (PMID 24675710)
- Ache (PMID 16550227)
- Bche (PMID 25910439)

Plant Preparations affects the localization of protein:
- Fos, Nfkb1, Rela (PMID 25019244)
- Nfe2l2 (PMID 24675710)

Plant Preparations results in decreased expression of protein:
- Bcl2, Hmox1 (PMID 29643811)

Plant Preparations affects the localization of protein modified form:
- Creb1, Jun (PMID 25019244)

Plant Preparations results in increased phosphorylation of protein:
- Mapk1, Mapk3 (PMID 25019244)

Plant Preparations results in increased degradation of protein:
- Nfkbia, Nfkbib (PMID 25019244)

Plant Preparations results in increased secretion of protein:
- Adipoq (PMID 23900008)

Interactions in context:
- [Plant Preparations co-treated with Cholesterol, Dietary] results in increased expression of ABCA1 mRNA (PMID 23900008)
- [[Plant Preparations co-treated with Cholesterol, Dietary] results in increased expression of ABCA1 mRNA] which results in increased secretion of Cholesterol (PMID 23900008)
- [bacoside A co-treated with Plant Preparations] inhibits the reaction [Dichlorvos results in decreased expression of ACHE protein] (PMID 27899289)
- Plant Preparations inhibits the reaction [Cholesterol, Dietary results in decreased secretion of ADIPOQ protein] (PMID 23900008)
- Plant Preparations inhibits the reaction [Fructose results in decreased expression of APOA1 protein] (PMID 27531227)
- Plant Preparations inhibits the reaction [Fructose results in increased expression of APOB protein] (PMID 27531227)
- celastrol inhibits the reaction [Plant Preparations results in increased expression of BAX mRNA] (PMID 29643811)
- celastrol inhibits the reaction [Plant Preparations results in increased expression of BAX protein] (PMID 29643811)
- Plant Preparations inhibits the reaction [Fructose results in increased expression of BAX protein] (PMID 27531227)
- [bacoside A co-treated with Plant Preparations] inhibits the reaction [Dichlorvos results in decreased expression of BCHE protein] (PMID 27899289)
- celastrol inhibits the reaction [Plant Preparations results in decreased expression of BCL2 protein] (PMID 29643811)
- BCO1 affects the reaction [Plant Preparations results in decreased abundance of Testosterone] (PMID 21935922)
- celastrol inhibits the reaction [Plant Preparations results in increased expression of CASP3 mRNA] (PMID 29643811)
- celastrol inhibits the reaction [Plant Preparations results in increased expression of CASP3 protein] (PMID 29643811)
- Plant Preparations inhibits the reaction [Cadmium Chloride results in decreased activity of CAT protein] (PMID 17262218)
- Plant Preparations inhibits the reaction [Cadmium results in decreased activity of CAT protein] (PMID 17262218)
- Plant Preparations inhibits the reaction [Cholesterol, Dietary results in decreased activity of CAT protein] (PMID 23900008)
- Plant Preparations inhibits the reaction [Air Pollutants results in increased expression of CD14 mRNA] (PMID 21030725)
- [Plant Preparations co-treated with Dietary Fats] affects the expression of CYBB mRNA (PMID 25861419)
- [Plant Preparations co-treated with Dietary Fats] affects the expression of EHHADH mRNA (PMID 25861419)
- [Plant Preparations co-treated with Dietary Fats] affects the expression of FASN mRNA (PMID 25861419)
- Plant Preparations inhibits the reaction [Fructose results in increased expression of FASN protein] (PMID 27531227)
- [Plant Preparations co-treated with Dietary Fats] affects the expression of G6PC1 mRNA (PMID 25861419)
- Plant Preparations inhibits the reaction [Diethylhexyl Phthalate results in increased expression of GATA3 protein] (PMID 19382104)
- [Plant Preparations co-treated with Dietary Fats] affects the expression of GCK mRNA (PMID 25861419)
- [Plant Preparations co-treated with Dietary Fats] affects the expression of GPAM mRNA (PMID 25861419)
- Plant Preparations inhibits the reaction [Fructose results in increased activity of GPT protein] (PMID 27531227)
- Plant Preparations inhibits the reaction [Cadmium Chloride results in decreased activity of GSR protein] (PMID 17262218)
- Plant Preparations inhibits the reaction [Cadmium results in decreased activity of GSR protein] (PMID 17262218)
- Plant Preparations inhibits the reaction [Cholesterol, Dietary results in increased expression of HMGCR mRNA] (PMID 23900008)
- celastrol inhibits the reaction [Plant Preparations results in decreased expression of HMOX1 mRNA] (PMID 29643811)
- celastrol inhibits the reaction [Plant Preparations results in decreased expression of HMOX1 protein] (PMID 29643811)
- Plant Preparations promotes the reaction [lipopolysaccharide, Escherichia coli O111 B4 results in increased expression of HMOX1 protein] (PMID 24675710)
- [Plant Preparations co-treated with Diethylhexyl Phthalate] results in decreased expression of IL10 mRNA (PMID 19382104)
- Plant Preparations inhibits the reaction [Diethylhexyl Phthalate results in increased expression of IL10 mRNA] (PMID 19382104)
- Plant Preparations inhibits the reaction [Acetaminophen results in increased expression of IL18 mRNA] (PMID 20102673)
- Plant Preparations inhibits the reaction [Acetaminophen results in increased expression of IL18 protein] (PMID 20102673)
- Plant Preparations inhibits the reaction [Galactosamine results in increased expression of IL18 mRNA] (PMID 20102673)
- Plant Preparations inhibits the reaction [Galactosamine results in increased expression of IL18 protein] (PMID 20102673)
- celastrol inhibits the reaction [Plant Preparations results in increased expression of IL1B protein] (PMID 29643811)
- Plant Preparations inhibits the reaction [Air Pollutants results in increased expression of IL1B mRNA] (PMID 21030725)
- Plant Preparations inhibits the reaction [lipopolysaccharide, Escherichia coli O111 B4 results in increased expression of IL1B mRNA] (PMID 24675710)
- Plant Preparations inhibits the reaction [lipopolysaccharide, Escherichia coli O111 B4 results in increased expression of IL1B protein] (PMID 24675710)
- celastrol inhibits the reaction [Plant Preparations results in increased expression of IL6 protein] (PMID 29643811)
- Plant Preparations inhibits the reaction [lipopolysaccharide, Escherichia coli O111 B4 results in increased expression of IL6 mRNA] (PMID 24675710)
- Plant Preparations inhibits the reaction [lipopolysaccharide, Escherichia coli O111 B4 results in increased expression of IL6 protein] (PMID 24675710)
- [Plant Preparations co-treated with lipopolysaccharide, Escherichia coli O111 B4] results in decreased expression of KEAP1 protein (PMID 24675710)
- Plant Preparations inhibits the reaction [lipopolysaccharide, Escherichia coli O111 B4 results in increased phosphorylation of MAPK1 protein] (PMID 24675710)
- Plant Preparations inhibits the reaction [lipopolysaccharide, Escherichia coli O111 B4 results in increased phosphorylation of MAPK3 protein] (PMID 24675710)
- Plant Preparations inhibits the reaction [Fructose results in increased expression of NFE2L2 protein] (PMID 27531227)
- Plant Preparations inhibits the reaction [lipopolysaccharide, Escherichia coli O111 B4 affects the localization of NFKB1 protein] (PMID 24675710)
- Plant Preparations inhibits the reaction [lipopolysaccharide, Escherichia coli O111 B4 results in increased phosphorylation of and results in increased degradation of NFKBIA protein] (PMID 24675710)
- Plant Preparations inhibits the reaction [lipopolysaccharide, Escherichia coli O111 B4 results in increased expression of NOS2 mRNA] (PMID 24675710)
- Plant Preparations inhibits the reaction [lipopolysaccharide, Escherichia coli O111 B4 results in increased expression of NOS2 protein] (PMID 24675710)
- [Plant Preparations co-treated with Dietary Fats] affects the expression of PPARA mRNA (PMID 25861419)
- [Plant Preparations co-treated with Fructose] results in increased expression of PPARA protein (PMID 27531227)
- Plant Preparations inhibits the reaction [Cholesterol, Dietary results in increased expression of PPARA mRNA] (PMID 23900008)
- Plant Preparations inhibits the reaction [Air Pollutants results in increased expression of PTGS2 mRNA] (PMID 21030725)
- Plant Preparations inhibits the reaction [lipopolysaccharide, Escherichia coli O111 B4 results in increased expression of PTGS2 mRNA] (PMID 24675710)
- Plant Preparations inhibits the reaction [lipopolysaccharide, Escherichia coli O111 B4 results in increased expression of PTGS2 protein] (PMID 24675710)
- celastrol inhibits the reaction [Plant Preparations results in increased expression of RELA protein] (PMID 29643811)
- Plant Preparations inhibits the reaction [Acetaminophen results in decreased activity of RELA protein] (PMID 18835260)
- Plant Preparations inhibits the reaction [lipopolysaccharide, Escherichia coli O111 B4 affects the localization of RELA protein] (PMID 24675710)
- Plant Preparations inhibits the reaction [Cholesterol, Dietary results in increased expression of SREBF2 mRNA] (PMID 23900008)
- Plant Preparations inhibits the reaction [Acetaminophen results in increased expression of STAT1 protein] (PMID 18835260)
- celastrol inhibits the reaction [Plant Preparations results in increased expression of TNF protein] (PMID 29643811)
- Plant Preparations inhibits the reaction [Acetaminophen results in increased secretion of TNF protein] (PMID 18835260)
- Plant Preparations inhibits the reaction [lipopolysaccharide, Escherichia coli O111 B4 results in increased expression of TNF mRNA] (PMID 24675710)
- Plant Preparations inhibits the reaction [lipopolysaccharide, Escherichia coli O111 B4 results in increased expression of TNF protein] (PMID 24675710)

Effects on cell and tissue processes:
- Plant Preparations inhibits the reaction [Cholesterol, Dietary results in decreased adiponectin secretion], in Liver (PMID 23900008)
- Plant Preparations results in decreased cell population proliferation, in Macrophages, Cell Line (PMID 24675710)
- Plant Preparations results in increased cell population proliferation, in B-Lymphocytes, Cells, Cultured (PMID 25019244)
- Plant Preparations results in increased cell population proliferation, in Spleen, Cells, Cultured (PMID 25019244)
- celastrol inhibits the reaction [Plant Preparations results in decreased cell redox homeostasis], in Liver (PMID 29643811)
- celastrol inhibits the reaction [[Plant Preparations results in decreased cell redox homeostasis] which results in decreased abundance of Antioxidants], in Liver (PMID 29643811)
- Plant Preparations results in decreased cell redox homeostasis, in Liver (PMID 29643811)
- [Plant Preparations results in decreased cell redox homeostasis] which results in decreased abundance of Antioxidants, in Liver (PMID 29643811)
- Plant Preparations inhibits the reaction [Fructose results in increased cholesterol biosynthetic process], in Serum (PMID 27531227)
- [[Plant Preparations co-treated with Cholesterol, Dietary] results in increased expression of ABCA1 mRNA] which results in increased cholesterol efflux, in Liver (PMID 23900008)
- Plant Preparations results in increased dendritic cell differentiation, in Bone Marrow Cells, Cells, Cultured (PMID 25019244)
- TLR4 protein affects the reaction [Plant Preparations results in increased dendritic cell differentiation], in Bone Marrow Cells, Cells, Cultured (PMID 25019244)
- [bacoside A co-treated with Plant Preparations] inhibits the reaction [Dichlorvos results in decreased gamma-aminobutyric acid biosynthetic process], in Kidney (PMID 27899289)
- celastrol inhibits the reaction [Plant Preparations results in increased glutathione metabolic process], in Liver (PMID 29643811)
- celastrol inhibits the reaction [[Plant Preparations results in increased glutathione metabolic process] which results in decreased abundance of Glutathione], in Liver (PMID 29643811)
- Plant Preparations results in increased glutathione metabolic process, in Liver (PMID 29643811)
- [Plant Preparations results in increased glutathione metabolic process] which results in decreased abundance of Glutathione, in Liver (PMID 29643811)
- Plant Preparations inhibits the reaction [Fructose results in decreased glutathione peroxidase activity], in Liver (PMID 27531227)
- [Plant Preparations results in increased secretion of ADIPOQ protein] which results in increased insulin receptor signaling pathway, in Liver (PMID 23900008)
- Plant Preparations results in increased interleukin-12 production, in Bone Marrow, Dendritic Cells, Cells, Cultured (PMID 25019244)
- Plant Preparations inhibits the reaction [Fructose results in increased lipid catabolic process], in Liver (PMID 27531227)
- celastrol inhibits the reaction [Plant Preparations results in increased lipid oxidation], in Liver (PMID 29643811)
- celastrol inhibits the reaction [[Plant Preparations results in increased lipid oxidation] which results in increased abundance of Malondialdehyde], in Liver (PMID 29643811)
- Plant Preparations results in increased lipid oxidation, in Liver (PMID 29643811)
- [Plant Preparations results in increased lipid oxidation] which results in increased abundance of Malondialdehyde, in Liver (PMID 29643811)
- Plant Preparations results in increased NADPH oxidation, in Microsomes, Liver (PMID 22499231)
- [Plant Preparations results in increased NADPH oxidation] which results in increased hydroxylation of aniline, in Microsomes, Liver (PMID 22499231)
- Plant Preparations inhibits the reaction [Cholesterol, Dietary affects negative regulation of catalase activity], in Liver (PMID 23900008)
- Plant Preparations affects negative regulation of cholesterol biosynthetic process, in Liver (PMID 23900008)
- [bacoside A co-treated with Plant Preparations] results in increased negative regulation of lipid catabolic process, in Brain (PMID 33574433)
- celastrol inhibits the reaction [Plant Preparations results in increased negative regulation of superoxide dismutase activity], in Liver (PMID 29643811)
- Plant Preparations inhibits the reaction [Cholesterol, Dietary affects negative regulation of superoxide dismutase activity], in Liver (PMID 23900008)
- Plant Preparations results in increased negative regulation of superoxide dismutase activity, in Liver (PMID 29643811)
- Plant Preparations inhibits the reaction [lipopolysaccharide, Escherichia coli O111 B4 results in increased nitric oxide biosynthetic process], in Macrophages, Cell Line (PMID 24675710)
- Plant Preparations results in increased nitric oxide biosynthetic process, in Macrophages, Cell Line (PMID 25019244)
- Plant Preparations results in increased nitric oxide biosynthetic process, in Bone Marrow, Dendritic Cells, Cells, Cultured (PMID 25019244)
- [Plant Preparations affects oxidative demethylation] which affects the methylation of 7-methoxyresorufin, in Microsomes, Liver (PMID 22499231)
- Plant Preparations results in increased oxidative demethylation, in Microsomes, Liver (PMID 22499231)
- [Plant Preparations results in increased oxidative demethylation] which results in decreased methylation of Erythromycin, in Microsomes, Liver (PMID 22499231)
- celastrol inhibits the reaction [Plant Preparations results in increased positive regulation of apoptotic process], in Liver (PMID 29643811)
- Plant Preparations results in increased positive regulation of apoptotic process, in Liver (PMID 29643811)
- Plant Preparations results in decreased positive regulation of behavioral fear response (PMID 25910439)
- Plant Preparations affects positive regulation of cAMP-dependent protein kinase activity, in Liver (PMID 23900008)
- [bacoside A co-treated with Plant Preparations] inhibits the reaction [Dichlorvos results in increased positive regulation of lipid catabolic process], in Brain (PMID 33574433)
- celastrol inhibits the reaction [Plant Preparations results in increased positive regulation of neutrophil extravasation], in Liver, Neutrophils (PMID 29643811)
- Plant Preparations results in increased positive regulation of neutrophil extravasation, in Liver, Neutrophils (PMID 29643811)
- celastrol inhibits the reaction [Plant Preparations results in increased positive regulation of T cell extravasation], in Liver, CD4-Positive T-Lymphocytes (PMID 29643811)
- Plant Preparations results in increased positive regulation of T cell extravasation, in Liver, CD4-Positive T-Lymphocytes (PMID 29643811)
- Plant Preparations inhibits the reaction [Diethylhexyl Phthalate results in increased reactive oxygen species biosynthetic process], in Thymocytes, Cells, Cultured (PMID 19382104)
- Plant Preparations results in decreased response to oxidative stress (PMID 23900008)
- [bacoside A co-treated with Plant Preparations] inhibits the reaction [Dichlorvos results in increased serotonin biosynthetic process], in Kidney (PMID 27899289)
- Plant Preparations inhibits the reaction [Fructose results in decreased superoxide dismutase activity], in Liver (PMID 27531227)
- Plant Preparations results in increased swimming behavior (PMID 25910439)
- Plant Preparations inhibits the reaction [Fructose results in increased triglyceride biosynthetic process], in Serum (PMID 27531227)
